Toll-like receptor signaling links dietary fatty acids to the metabolic syndrome
Toll-like receptor signaling links dietary fatty acids to the metabolic syndrome. Michael B. Fessler, et al. Curr Opin Lipidol. ;20(5):379-385. PMC3099529, F1

Saturated fatty acids (SFAs) derived from the diet and/or adipose tissue lipolysis enter the circulation and influence several tissues through activity upon resident cells expressing Toll-like receptor (TLR) 2 and TLR4. TLR pathway activation via the tumor necrosis factor receptor (TNFR) induces proinflammatory cytokines [e.g., tumor necrosis factor (TNF), and IL-6, chemokines, and adhesion molecules, which may promote inappropriate macrophage recruitment to tissues, including the arterial subintima and adipose tissue. Intercellular communications also modify the obesity phenotype itself in part through activity upon the hypothalamus and lead to steatohepatitis, atherosclerosis, and insulin resistance.

Text mining of the figure suggests these Homo sapiens genes: POLR3A, TLR4, TLR2, IL6R, TNFRSF1A
